Type: protein
Organism: Homo sapiens

Curated causal relations that act on it:
- AKT (protein family: AKT1, AKT2, AKT3) acts, with unknown effect, on [this protein] by phosphorylation at Ser260 (GTRGRLEsAQATFQA).
  Evidence (PMID 15809304; Homo sapiens, neuron): Akt phosphorylated arfaptin 2 at ser(260). we have also demonstrated that arfaptin 2 phosphorylation restores proteasome activity that is inhibited by the presence of polyq-huntingtin in cells.
- AKT1 (RAC-alpha serine/threonine-protein kinase) acts, with unknown effect, on [this protein] by phosphorylation at Ser260 (GTRGRLEsAQATFQA).
  Evidence (PMID 15809304; Homo sapiens, neuron): Akt phosphorylated arfaptin 2 at ser(260). we have also demonstrated that arfaptin 2 phosphorylation restores proteasome activity that is inhibited by the presence of polyq-huntingtin in cells.

Regulated entity: ARFIP2
Identifier: P53365
Protein name: Arfaptin-2